Automatic matches of the figure's words to Homo sapiens gene names (unchecked): ARC, TNF, TLR4, RHO, TBP

Caption: Biological pathways whereby PM2.5 promotes cardiovascular events. Inhaled PM2.5 deposit deep within pulmonary tissues (i.e., alveoli) and interact/activate local cells (e.g., resident macrophages, dendritic cells, alveolar/endothelial cells) and modify endogenous structures (e.g., cell membranes, surfactant lipids, antioxidants). Mediators of oxidative stress (e.g., free radicals) directly generated by particulate compounds (metals, organic species) or secondarily produced (e.g., modified phospholipids) by activated cellular enzyme systems (e.g., NADPH oxidase) can instigate a local inflammatory response. Several innate immune pathways may be important in coordinating this response such as via activated toll-like receptors (TLR). In pathway 1, the inhaled particles and/or oxidative stress impact a variety of afferent nerves (e.g., transient receptor potential receptors [TRP]) and rapidly alter central nervous system (CNS) autonomic nervous system (ANS) balance typically favoring sympathetic (SNS) activity over parasympathetic (PSNS) nervous system activity. In pathway 2, numerous mediators of inflammation and oxidative stress generated in the lungs (e.g., cytokines, activated immune cells, oxidized lipids) “spill-over” into the systemic circulation and thereafter carry this danger signal to remote cardiovascular tissues. In hypothetical pathway 3, nanoparticles (10–30 nm) or particulate components penetrate lung barriers and are carried within immune cells or lipoproteins or directly reach the systemic circulation. Harmful chemicals (organic carbon species, metals) deposit into cardiovascular tissues and elicit inflammatory-oxidative stress responses without the need for the signal to be indirectly transmitted via pathway 2. Abbreviations: BP, blood pressure; HPAA, hypothalamic pituitary adrenal axis; PM, particulate matter; UFP, ultrafine particles.
Paper: Air Pollution and Cardiometabolic Disease: An Update and Call for Clinical Trials. Robert D Brook, et al. Am J Hypertens. 2018 Jan;31(1):1-10. PMC5861586, F2
Pathway figure: Biological pathways whereby PM2.5 promotes cardiovascular events
